# L-seryl-tRNA(Ser) seleniumtransferase
KEGG ortholog K01042
Symbol: selA
EC: 2.9.1.1

Reactions catalysed:
- L-Seryl-tRNA(Sec) + Selenophosphoric acid <=> L-Selenocysteinyl-tRNA(Sec) + Orthophosphate (R08219)

Pathways:
- Selenocompound metabolism (map00450)
- Aminoacyl-tRNA biosynthesis (map00970)
- Metabolic pathways (map01100)

Functional classification:
- Enzymes > 2. Transferases > 2.9  Transferring selenium-containing groups > 2.9.1  Selenotransferases > 2.9.1.1  L-seryl-tRNASec selenium transferase

Genes in model organisms:
- Escherichia coli K-12 MG1655: selA
- Pseudomonas aeruginosa PAO1: selA

Cross-references:
- COG: COG1921
- GO: 0004125

References:
- Forchhammer K et al. Selenocysteine synthase from Escherichia coli. Nucleotide sequence of the gene (selA) and purification of the protein. J Biol Chem 266:6318-23 (1991) PMID:2007584
- Sheppard K et al. From one amino acid to another: tRNA-dependent amino acid biosynthesis. Nucleic Acids Res 36:1813-25 (2008) doi:10.1093/nar/gkn015
